Reaction: phaseic acid = (+)-8'-hydroxyabscisate
Mass and charge balanced.

The same reaction in each source database:
- MetaCyc: 8'-hydroxyabscisate => phaseic acid
- ModelSEED: 8'-Hydroxyabscisate = Phaseic acid

Names: R07576

Source identifiers: MetaCyc RXN-8153, ModelSEED rxn07407
MetaNetX MNXR149995
